Cell wall integrity and stress response component 3 (WSC3, UniProt Q12215)

Organism: Saccharomyces cerevisiae S288C

Function:
Sensor-transducer of the stress-activated PKC1-MPK1 signaling pathway; involved in maintenance of cell wall integrity; involved in response to heat shock and other stressors; regulates 1,3-beta-glucan synthesis; WSC3 has a paralog, WSC2, that arose from the whole genome duplication. - Yeast Genome

Regulation:
Cell wall integrity and stress response component 3 activates (+) RHO1 GDP-GTP exchange protein 1
Cell wall integrity and stress response component 3 activates (+) RHO1 GDP-GTP exchange protein 2